AMBRA1: innate immunity interactions
Curated in InnateDB. Organism: Homo sapiens.

AMBRA1 interacts with CUL4A (physical association). affinity chromatography technology, PMID 21145461; affinity chromatography technology, PMID 19295130; anti tag coimmunoprecipitation, epithelial cell, embryonic kidney cell line, PMID 21145461
BECN1 interacts with AMBRA1 (physical association). two hybrid, PMID 20417604; anti tag coimmunoprecipitation, fibroblast, fibrosarcoma cell line, PMID 20417604; affinity chromatography technology, PMID 20562859; affinity chromatography technology, PMID 21358617; anti tag coimmunoprecipitation, PMID 21358617; anti bait coimmunoprecipitation, PMID 21358617; anti bait coimmunoprecipitation, PMID 23974797; affinity chromatography technology, PMID 23974797; affinity chromatography technology, PMID 20711182
NEDD8 interacts with AMBRA1 (physical association). anti tag coimmunoprecipitation, epithelial cell, embryonic kidney cell line, PMID 21145461
PIK3C3 interacts with AMBRA1 (physical association). anti tag coimmunoprecipitation, fibroblast, fibrosarcoma cell line, PMID 20417604